RPS18: pathway-derived functional interactions
Reactome functional interaction network. Organism: Homo sapiens.

RPS18 acts on [catalysis, same complex, shared input] EEF1A1, EIF2S1, EIF2S2, EIF2S3.
RPS18 acts on and is acted on by [catalysis, same complex, shared input] FAU, RPL10, RPL10A, RPL11, RPL12, RPL13, RPL13A, RPL14, RPL15, RPL17, RPL18, RPL18A, RPL19, RPL21, RPL22, RPL23, RPL23A, RPL24, RPL26, RPL27, RPL27A, RPL28, RPL29, RPL3, RPL30, RPL31, RPL32, RPL34, RPL35, RPL35A, RPL36, RPL36A, RPL37, RPL37A, RPL38, RPL39, RPL4, RPL41, RPL5, RPL6, RPL7, RPL7A, RPL8, RPL9, RPLP0, RPLP1, RPLP2, RPS10, RPS11, RPS12, RPS13, RPS14, RPS15, RPS15A, RPS16, RPS17, RPS19, RPS2, RPS20, RPS21, RPS23, RPS24, RPS25, RPS26, RPS27, RPS27A, RPS28, RPS29, RPS3, RPS3A, RPS4X, RPS4Y1, RPS5, RPS6, RPS7, RPS8, RPS9, RPSA, UBA52.
RPS18 is acted on by [activation, same complex, shared input] CSNK1D, CSNK1E.
RPS18 is acted on by [activation, shared input] EIF5.
RPS18 is acted on by [activation] BUD23, DNAJC3, GRSF1.
RPS18 is acted on by [catalysis, same complex, shared input] NOB1, SECISBP2.
RPS18 is acted on by [catalysis] SEC11A, SEC11C, SPCS1, SPCS2, SPCS3.
RPS18 is functionally linked, without direction, to [same complex, shared input] CASC3, DDOST, EEFSEC, EIF1AX, EIF3A, EIF3B, EIF3C, EIF3D, EIF3E, EIF3F, EIF3G, EIF3H, EIF3I, EIF3J, EIF3K, EIF3L, EIF3M, EIF4A1, EIF4A2, EIF4A3, EIF4B, EIF4E, EIF4G1, EIF4H, EIF5B, ETF1, GSPT1, GSPT2, IMPACT, MAGOH, MAGOHB, NCBP1, NCBP2, PABPC1, PPP2CA, PPP2R1A, PPP2R2A, RBM8A, RNPS1, RPN1, RPN2, SEC61B, SEC61G, SMG1, SMG5, SMG6, SMG7, SMG8, SMG9, SRP14, SRP19, SRP54, SRP68, SRP72, SRP9, SRPRA, SRPRB, SSR1, SSR2, SSR3, SSR4, TRAM1, UPF1, UPF2, UPF3A, UPF3B.
RPS18 is functionally linked, without direction, to [same complex] BYSL, EIF2AK4, GCN1, LTV1, PNO1, RIOK1, RIOK2, RPP14, RPP21, RPP25, RPP30, RPP38, RPP40, TSR1.
RPS18 is functionally linked, without direction, to [shared input] DCP1A, EEF2, PNRC2, RIOK3.